Genome-scale metabolic model of Staphylococcus epidermidis ATCC 12228 (BioModels MODEL2012220002): sep03030
Organism: Staphylococcus epidermidis ATCC 12228
1 reaction and 1 gene.

1. NAD diphosphatase, EC 3.6.1.22, 3.6.1.9
   H2O + NAD+ => AMP + 2 H+ + NMN  (cytosol)
   Genes: NP_765144.1